Reaction: ethanolamine + tetradecanoate = N-tetradecanoylethanolamine + H2O
Mass and charge balanced.
Compounds:
- ethanolamine (MNXM218; chebi:57603), C2H8NO, charge 1, SMILES [NH3+]CCO
- tetradecanoate (MNXM314; chebi:30807), C14H27O2, charge -1, SMILES CCCCCCCCCCCCCC(=O)[O-]
- N-tetradecanoylethanolamine (MNXM62840; chebi:85262), C16H33NO2, charge 0, SMILES CCCCCCCCCCCCCC(=O)NCCO
- H2O (WATER; mnx:WATER), H2O, charge 0, SMILES [H]O[H]

The same reaction in each source database:
- Rhea: N-tetradecanoylethanolamine + H2O = tetradecanoate + ethanolamine
- SABIO-RK: H2O + Myristoylethanolamide = Ethanolamine + Myristic acid

Names: fatty acid amide hydrolase
EC numbers: 3.5.1.99 (fatty acid amide hydrolase)
Source identifiers: Rhea 45452, SABIO-RK 15173
MetaNetX MNXR168676
